# References for The Septal DNA Translocator (S-DNA-T) Family (TC 3.A.12)

Aussel, L., F.X. Barre, M. Aroyo, A. Stasiak, A.Z. Stasiak, and D. Sherratt. (2002). FtsK is a DNA motor protein that activates chromosome dimer resolution by switching the catalytic state of the XerC and XerD recombinases. Cell 108: 195-205.
Bath, J., L.J. Wu, J. Errington, and J.C. Wang. (2000). Role of Bacillus subtilisSpoIIIE in DNA transport across the mother cell-prespore division septum. Science 290: 995-997.
Becker, E.C., and K. Pogliano. (2007). Cell-specific SpoIIIE assembly and DNA translocation polarity are dictated by chromosome orientation. Mol. Microbiol. 66: 1066-1079.
Berezuk, A.M., M. Goodyear, and C.M. Khursigara. (2014). Site-directed Fluorescence Labeling Reveals a Revised N-terminal Membrane Topology and Functional Periplasmic Residues in the Escherichia coli Cell Division Protein FtsK. J. Biol. Chem. 289: 23287-23301.
Biller, S.J. and W.F. Burkholder. (2009). The Bacillus subtilis SftA (YtpS) and SpoIIIE DNA translocases play distinct roles in growing cells to ensure faithful chromosome partitioning. Mol. Microbiol. 74: 790-809.
Burton, B.M., K.A. Marquis, N.L. Sullivan, T.A. Rapoport, and D.Z. Rudner. (2007). The ATPase SpoIIIE transports DNA across fused septal membranes during sporulation in Bacillus subtilis. Cell 131: 1301-1312.
Bush, M.J., N. Tschowri, S. Schlimpert, K. Flärdh, and M.J. Buttner. (2015). c-di-GMP signalling and the regulation of developmental transitions in streptomycetes. Nat. Rev. Microbiol. 13: 749-760.
Dubarry, N. and F.X. Barre. (2010). Fully efficient chromosome dimer resolution in Escherichia coli cells lacking the integral membrane domain of FtsK. EMBO. J. 29: 597-605.
Errington, J. (1998). Dramatic new view of bacterial chromosome segregation. ASM News 64: 210-217.
Fleming, T.C., J.Y. Shin, S.H. Lee, E. Becker, K.C. Huang, C. Bustamante, and K. Pogliano. (2010). Dynamic SpoIIIE assembly mediates septal membrane fission during Bacillus subtilis sporulation. Genes Dev. 24: 1160-1172.
Higgins, D. and J. Dworkin. (2012). Recent progress in Bacillus subtilis sporulation. FEMS Microbiol. Rev. 36: 131-148.
Kaimer, C., J.E. González-Pastor, and P.L. Graumann. (2009). SpoIIIE and a novel type of DNA translocase, SftA, couple chromosome segregation with cell division in Bacillus subtilis. Mol. Microbiol. 74: 810-825.
Marquis, K.A., B.M. Burton, M. Nollmann, J.L. Ptacin, C. Bustamante, S. Ben-Yehuda, and D.Z. Rudner. (2008). SpoIIIE strips proteins off the DNA during chromosome translocation. Genes Dev. 22: 1786-1795.
Pogliano, J., M.D. Sharp, and K. Pogliano. (2002). Partitioning of chromosomal DNA during establishment of cellular asymmetry in Bacillus subtilis. J. Bacteriol. 184: 1743-1749.
Reuther J., C. Gekeler, Y. Tiffert, W. Wohlleben, G. Muth. (2006). Unique conjugation mechanism in mycelial streptomycetes: a DNA-binding ATPase translocates unprocessed plasmid DNA at the hyphal tip. Mol. Microbiol. 61: 436-446.
Sharp, M.D. and K. Pogliano. (2002). Role of cell-specific SpoIIIE assembly in polarity of DNA transfer. Science 295: 137-139.
Sharp, M.D. and K. Pogliano. (1999). An in vivomembrane fusion assay implicates SpoIIIE in the final stages of engulfment during Bacillus subtilis sporulation. Proc. Natl. Acad. Sci. USA 96:14553-14558.
Sharpe, M.E. and J. Errington. (1999). Upheaval in the bacterial nucleoid: an active chromosome segregation mechanism. Trends Genet. 15: 70-74.
Sharpe, M.E., P.M. Hauser, R.G. Sharpe, and J. Errington. (1998). Bacillus subtilis cell cycle as studied by fluorescence microscopy: constancy of cell length at initiation of DNA replication and evidence for active nucleoid partitioning. J. Bacteriol. 180: 547-555.
Wu, L.J. and J. Errington. (1994). Bacillus subtilisSpoIIIE protein required for DNA segregation during asymmetric cell division. Science 264: 572-575.
Wu, L.J., P.J. Lewis, R. Allmansberger, P.M. Hauser, and J. Errington. (1995). A conjugation-like mechanism for prespore chromosome segregation during sporulation in Bacillus subtilis. Genes Dev. 9: 1316-1326.